Relations of Homo sapiens CTSS in Comparative Toxicogenomics Database, through Pathway Commons
This database curates links between chemicals and genes. Its gene-to-gene pairs are inferred by rule, often only because both genes are linked to the same chemical, so the cited papers may not show a direct effect.

CTSS changes the state of CXCL1; CXCL10; CXCL2; CXCL5; CXCL9.
CTSS is affected by 2,3,7,8-tetrachlorodibenzodioxine [PMID 20106945, 21632981]; Arsenic Trioxide [PMID 19101991]; CGP 52608 [PMID 28238834]; Copper [PMID 30911355]; Yessotoxin [PMID 30679557]; aflatoxin B1 [PMID 27153756]; all-trans-retinoic acid [PMID 23830798, 33167477]; anagliptin [PMID 31586451]; aristolochic acid A [PMID 33212167]; asperphenamate; benzo[a]pyrene [PMID 22228805, 35870112]; birabresib [PMID 35486664]; bleomycin A2 [PMID 19101991]; chelator [PMID 30911355]; chondroitin sulfate [PMID 25833952]; cisplatin [PMID 27392435, 27594783, 30871063]; cyclosporin A [PMID 27989131]; deguelin [PMID 33512557]; doxorubicin [PMID 29803840]; glycolaldehyde [PMID 16671891]; glyoxal [PMID 16671891]; gold molecular entity [PMID 34973136]; hydrogen peroxide [PMID 19101991, 31586451]; methotrexate [PMID 17400583]; methylarsonous acid [PMID 22108045].
CTSS is affected by methylglyoxal [PMID 16671891]; nickel atom [PMID 24768652, 25583101]; oligopeptide [PMID 24875536]; ozone [PMID 35430440]; paracetamol [PMID 21420995, 29067470]; picoxystrobin [PMID 33512557]; polychlorobiphenyl [PMID 21334430]; potassium chromate [PMID 22714537]; silicon dioxide [PMID 25895662, 32721576, 34766707]; sodium arsenite [PMID 20816728]; succimer [PMID 26378955]; testosterone enanthate [PMID 17440010]; thifluzamide [PMID 33512557]; torkinib [PMID 30679557]; valproic acid [PMID 29154799]; valsartan [PMID 22768174]; zoledronic acid [PMID 24714768].
CTSS is in a complex with RORA.